Agmatine biosynthesis in Geobacter metallireducens (strain ATCC 53774 / DSM 7210 / GS-15)

Class: Amine and polyamine biosynthesis

Sub-pathway: agmatine from L-arginine
Step 1 of 1: Biosynthetic arginine decarboxylase, gene speA (Gmet_0904), UniProt Q39X78, EC 4.1.1.19
  L-arginine + H(+) = agmatine + CO2 [RHEA:17641]
  Cofactors: Mg(2+), pyridoxal 5'-phosphate
  Function: Catalyzes the biosynthesis of agmatine from arginine.
  Evidence for the pathway: by sequence model
